# CCR4-NOT core complex
Organism: Saccharomyces cerevisiae S288C
Source: CYC2008 curated catalogue

Subunits:
1. CAF130
2. CAF40
3. CCR4
4. CDC36
5. CDC39
6. MOT2
7. NOT3
8. NOT5
9. POP2

Method: Affinity Capture-Western, Affinity Capture-MS
References: PMID 11733989